Organism: Bos taurus
Type: enzyme
General function: Inorganic ion transport and metabolism

Associated metabolites
Potassium

Protein: Potassium voltage-gated channel shaker-related subfamily 5 (gene KCNA5, UniProt Q56G64, BMDBP02638)